Alkanesulfonate degradation in Nitratidesulfovibrio vulgaris (strain ATCC 29579 / DSM 644 / CCUG 34227 / NCIMB 8303 / VKM B-1760 / Hildenborough) (Desulfovibrio vulgaris)

Class: Organosulfur degradation

Member: Isethionate sulfite-lyase, gene iseG (DVU_2824), UniProt Q727N1, EC 4.4.1.38
  2-hydroxyethane-1-sulfonate => acetaldehyde + sulfite + H(+) [RHEA:60452] PMID:30962433
  Evidence for the pathway: curator inference (PMID:30962433)
Member: Isethionate sulfite-lyase activating enzyme, gene iseH (DVU_2825), UniProt Q727N0, EC 1.97.1.-
  glycyl-[protein] + reduced [flavodoxin] + S-adenosyl-L-methionine => glycin-2-yl radical-[protein] + semiquinone [flavodoxin] + 5'-deoxyadenosine + L-methionine + H(+) [RHEA:61976] PMID:30962433
  Cofactors: [4Fe-4S] cluster
  Evidence for the pathway: curator inference (PMID:30962433)
